Ubiquinone and other terpenoid-quinone biosynthesis in Zea mays
Subsystem of Published model iRS1563, a genome-scale metabolic model of Zea mays. It holds 30 reactions and 44 genes.
The model file names no subsystems; reactions are grouped by the subsystem or pathway that their identifiers have in BiGG, VMH, KEGG or MetaCyc, so a group may be only a fragment of its pathway.

1. L-Tyrosine:2-oxoglutarate aminotransferase (R00734_c)
   2-Oxoglutarate + L-Tyrosine <-> L-Glutamate + 3-(4-Hydroxyphenyl)pyruvate  (cytoplasm)
   Genes: LOC100283443

2. 4-Hydroxyphenylpyruvate:oxygen oxidoreductase (hydroxylating,decarboxylating) (R02521_c)
   Oxygen + 3-(4-Hydroxyphenyl)pyruvate -> CO2 + Homogentisate  (cytoplasm)

3. phytyl-diphosphate:homogentisate phytyltransferase (decarboxylating) (R07500_c)
   H+ + Homogentisate + Phytyl diphosphate -> CO2 + Diphosphate + 2-Methyl-6-phytylquinol  (cytoplasm)
   Genes: LOC100273774

4. rxn07332 (R07501_c)
   S-Adenosyl-L-methionine + 2-Methyl-6-phytylquinol <-> S-Adenosyl-L-homocysteine + 2,3-Dimethyl-5-phytylquinol  (cytoplasm)

5. 2-octaprenyl-6-hydroxyphenol methylase (R04988_c)
   S-Adenosyl-L-methionine + 2-Octaprenyl-6-hydroxyphenol <-> S-Adenosyl-L-homocysteine + 2-Octaprenyl-6-methoxyphenol  (cytoplasm)
   Genes: LOC541990 or LOC541990 or LOC100216831 or LOC541990 or LOC103650740 or LOC542587 or LOC103650740 or LOC542587 or LOC541990 or LOC541990 or LOC541828 or LOC541991

6. rxn03396 (R04989_c)
   NADPH + Oxygen + 2-Octaprenyl-6-methoxyphenol <-> H2O + NADP+ + H+ + 2-Octaprenyl-6-methoxy-1,4-benzoquinone  (cytoplasm)
   Genes: LOC541990 or LOC541990 or LOC100216831 or LOC541990 or LOC103650740 or LOC542587 or LOC103650740 or LOC542587 or LOC541990 or LOC541990 or LOC541828 or LOC541991

7. R04990_c
   S-Adenosyl-L-methionine + 2-Octaprenyl-6-methoxy-1,4-benzoquinone -> S-Adenosyl-L-homocysteine + 2-Octaprenyl-3-methyl-6-methoxy-1,4-benzoquinone  (cytoplasm)
   Genes: LOC100276821 or LOC100276821

8. rxn07333 (R07502_c)
   2,3-Dimethyl-5-phytylquinol -> gamma-Tocopherol  (cytoplasm)
   Genes: LOC103645798

9. rxn07334 (R07503_c)
   2-Methyl-6-phytylquinol -> delta-Tocopherol  (cytoplasm)
   Genes: LOC100280510 or LOC103645723

10. S-adenosyl-L-methionine:delta-tocopherol 5-O-methyltransferase (R07504_c)
   S-Adenosyl-L-methionine + delta-Tocopherol -> S-Adenosyl-L-homocysteine + beta-Tocopherol  (cytoplasm)
   Genes: LOC103631953 or LOC103639438

11. all-trans-nonaprenyl-diphosphate:homogentisate nonaprenyltransferase (decarboxylating) (R08782_c)
   H+ + Homogentisate + all-trans-Nonaprenyl diphosphate <-> CO2 + Diphosphate + 2-Methyl-6-solanyl-1,4-benzoquinol  (cytoplasm)
   Genes: LOC103651084 and LOC103646469 and LOC100216722 and LOC100280321

12. 4-hydroxyphenyllactate:NAD+ oxidoreductase (R03336_c)
   NADH + H+ + 3-(4-Hydroxyphenyl)pyruvate -> NAD+ + 3-(4-Hydroxyphenyl)lactate  (cytoplasm)
   Genes: LOC100285945 and LOC100285945

13. chorismate pyruvate-lyase (4-hydroxybenzoate-forming) (R01302_c)
   Pyruvate + 4-Hydroxybenzoate <-> Chorismate  (cytoplasm)
   Genes: LOC100285459 and LOC100283522 and LOC100284572 and LOC100282721 and LOC100191875 and LOC103653367 and LOC100282174 and LOC100283301

14. chorismate hydroxymutase (R01717_c)
   Chorismate <-> Isochorismate  (cytoplasm)
   Genes: LOC100283007 or AC226235.2_FG001 or LOC100191179 or LOC103650598

15. 4-Coumarate:CoA ligase (AMP-forming) (R01616_c)
   ATP + CoA + 4-Coumarate -> Diphosphate + AMP + H+ + p-Coumaroyl-CoA  (cytoplasm)
   Genes: LOC100170246

16. S-adenosyl-L-methionine:3-hexaprenyl-4,5-dihydroxylate O-methyltransferase (R04711_c)
   S-Adenosyl-L-methionine + 3-Hexaprenyl-4,5-dihydroxybenzoate -> S-Adenosyl-L-homocysteine + H+ + 3-Hexaprenyl-4-hydroxy-5-methoxybenzoate  (cytoplasm)
   Genes: LOC732800

17. rxn03390 (R04982_c)
   Oxygen + 2-Hexaprenyl-6-methoxyphenol -> H2O + 2-Hexaprenyl-6-methoxy-1,4-benzoquinone  (cytoplasm)

18. rxn03391 (R04983_c)
   S-Adenosyl-L-methionine + 2-Hexaprenyl-6-methoxy-1,4-benzoquinone -> S-Adenosyl-L-homocysteine + 2-Hexaprenyl-3-methyl-6-methoxy-1,4-benzoquinone  (cytoplasm)
   Genes: LOC542712

19. rxn03392 (R04984_c)
   NADPH + Oxygen + H+ + 2-Hexaprenyl-3-methyl-6-methoxy-1,4-benzoquinone <-> H2O + NADP+ + 2-Hexaprenyl-3-methyl-5-hydroxy-6-methoxy-1,4-benzoquinone  (cytoplasm)
   Genes: GRMZM2G042269

20. S-adenosyl-L-methionine:2-hexaprenyl-3-methyl-5-hydroxy-6-methoxy- 1,4-benzoquinone 3-O-methyltransferase (R02175_c)
   S-Adenosyl-L-methionine + 2-Hexaprenyl-3-methyl-5-hydroxy-6-methoxy-1,4-benzoquinone -> S-Adenosyl-L-homocysteine + Ubiquinone-6  (cytoplasm)
   Genes: LOC103644011 or LOC100501392

21. all-trans-octaprenyl-diphosphate:4-hydroxybenzoate 3-octaprenyltransferase (R05615_c)
   4-Hydroxybenzoate + all-trans-Octaprenyl diphosphate <-> Diphosphate + 3-Octaprenyl-4-hydroxybenzoate  (cytoplasm)
   Genes: LOC100273383

22. 3-octaprenyl-4-hydroxybenzoate carboxy-lyase (R04986_c)
   H+ + 3-Octaprenyl-4-hydroxybenzoate <-> CO2 + 2-Octaprenylphenol  (cytoplasm)
   Genes: LOC541990 or LOC541990 or LOC100216831 or LOC541990 or LOC103650740 or LOC542587 or LOC103650740 or LOC542587 or LOC541990 or LOC541990 or LOC541828 or LOC541991

23. rxn03894 (R05616_c)
   4-Hydroxybenzoate + all-trans-Hexaprenyl diphosphate -> Diphosphate + 3-Hexaprenyl-4-hydroxybenzoate  (cytoplasm)
   Genes: LOC100274307

24. rxn06943 (R05617_c)
   37 1,4-Dihydroxy-2-naphthoate + 14 all-trans-Octaprenyl diphosphate <-> 27 CO2 + 14 Diphosphate + 121 H+ + 47 2-Demethylmenaquinone  (cytoplasm)
   Genes: LOC100274380

25. s-adenosylmethione:2-demethylmenaquinol methyltransferase (R04993_c)
   S-Adenosyl-L-methionine + 2-Demethylmenaquinone -> S-Adenosyl-L-homocysteine + Menaquinone  (cytoplasm)

26. rxn04673 (R06858_c)
   1,4-Dihydroxy-2-naphthoate + Phytyl diphosphate -> CO2 + Diphosphate + H+ + 2-Phytyl-1,4-naphthoquinone  (cytoplasm)
   Genes: LOC100191523

27. rxn04674 (R06859_c)
   S-Adenosyl-L-methionine + 2-Phytyl-1,4-naphthoquinone -> S-Adenosyl-L-homocysteine + Phylloquinone  (cytoplasm)
   Genes: LOC100194295

28. rxn05024 (R07263_c)
   H+ + 2-Succinylbenzoyl-CoA <-> H2O + 1,4-Dihydroxy-2-naphthoyl-CoA  (cytoplasm)
   Genes: LOC100194281

29. R08589 (R08589_c)
   12 Cyclic de-hypoxanthine futalosine <-> 25 H+ + 14 1,4-Dihydroxy-6-naphthoate  (cytoplasm)

30. 3-(4-hydroxyphenyl)lactate hydro-lyase (4-coumarate-forming) (R08766_m)
   3-(4-Hydroxyphenyl)lactate <-> H2O + 4-Coumarate  (mitochondrion)
   Genes: LOC100282150